Automatic matches of the figure's words to Homo sapiens gene names (unchecked): MUTYH, OGG1, TFAM

Caption: Schematic representation of mitochondrial DNA repair pathways that address base modifications resulting from oxidative stress and methylation damage. (a) The mitochondrial base excision repair (BER) pathway featuring key components: bifunctional glycosylase OGG1, monofunctional glycosylase MUTYH, DNA polymerase gamma (POLG), Exonuclease G (EXOG), and DNA ligase 3 (LIG3). The sequential enzymatic steps of damage recognition, base excision, end processing, gap filling, and ligation are illustrated. (b) Differential susceptibility of mitochondrial DNA to oxidative damage based on nucleoid compaction status. Highly compact mitochondrial nucleoids demonstrate enhanced protection against oxidative lesions, highlighting the structural basis for genomic integrity maintenance in mitochondria under oxidative stress conditions
Paper: Mitoepigenetic Targeting of Age-Related Dysfunction: Mechanisms, Therapeutic Avenues, and Transgenerational Implications. Kit Neikirk, et al. Aging Adv. 2025 Sep;2(3). PMC12442456, F2
Pathway figure: Mitochondrial DNA Repair Mechanisms in Response to Oxidative and Methylation-Induced Base Modifications
